SynGO synapse annotation of Cdh2
GO-CAM causal activity model. Organism: Rattus norvegicus.
Rationale: Fig.6-8 The use of HAV peptides were shown by the authors to disrupt the homophilic interactions between specific cadherin subtypes. Infusion of N-cad HAV peptides does not alter basal synaptic signal transduction, but interferes with LTP induction (not maintenance) with different protocols. N-cad HAV peptides do not interfere with PPI, NMDAR EPSPs or postsynaptic depolarization mechanisms.. Experimental description: "Hippocampal slices were prepared using a Stoelting tissue chopper from young (6- to 8-week-old) adult male Sprague-Dawley rats ...."

Annotated activities:
1. activity of Cdh2 [field potential recording, pharmacological assay: PMID 9655504]
   part of: modulation of chemical synaptic transmission (occurs in glutamatergic synapse (part of hippocampal formation)) [PMID 9655504]

Gene products: Cdh2